Organism: Homo sapiens
Source: CollecTRI2
Regulator class: transcription cofactor
Content: signed links from curated resources and from text mining of abstracts (ExTRI2); counts in brackets are statements of an increase or a decrease

Activated targets (3):
- DNAH8 (dynein axonemal heavy chain 8): ExTRI2 (2 up, 0 down); PMID 36480289
- HFM1 (helicase for meiosis 1): ExTRI2 (2 up, 0 down); PMID 36480289
- IGHMBP2 (immunoglobulin mu DNA binding protein 2): ExTRI2; PMID 36480289

Regulator: ABT1 (activator of basal transcription 1)
